Organisms with evidence: Coraliomargarita akajimensis DSM 45221 [Mavromatis10], Pseudoalteromonas carrageenovora [Johston73], Pseudoalteromonas sp. AJ5 [Ma08], Pseudoalteromonas sp. LL1, Rhodopirellula baltica [Glockner03], Zobellia galactanivorans [Barbeyron98]
Source: MetaCyc

Reactions in order:
1. κ-carrageenose + H2O => neocarrabiose sulfate + neocarratetraose 4-O-disulfate (EC 3.2.1.83)
   enzyme: κ-carrageenase [Pseudoalteromonas carrageenovora], encoded by cgkA (P43478)
2. neocarratetraose 4-O-disulfate + H2O => neocarratetraose 4-O-sulfate + sulfate + H+ (EC 3.1.6.-)
   enzyme: neocarratetraose 4-O-disulfate  4-sulfatase, gene not recorded (protein neocarrabiose sulfate/neotetraose disulfate 4-sulfatase)
3. neocarratetraose 4-O-sulfate + H2O => neocarrabiose + neocarrabiose sulfate (EC 3.2.1.-)
   enzyme: neocarratetraose 4-O-monosulfate β-hydrolase, gene not recorded; cofactors: Ca2+
4. neocarrabiose sulfate + H2O => neocarrabiose + sulfate + H+ (EC 3.1.6.-)
   enzyme: neocarrabiose sulfate 4-sulfatase, gene not recorded (protein neocarrabiose sulfate/neotetraose disulfate 4-sulfatase); activated by Na+; inhibited by phosphate
   follows step 1

Genes (1): cgkA

The pathway described above is: κ-carrageenan degradation

Identifier: PWY-6821
Synonyms: κ-carrageenan degradation
Pathway class: Carrageenan Degradation
Expected taxonomic range: Bacteria
References: PMID 9580981, 12835416, 16716278, 4727801, 18720840, 1367970, 21304713, 33808, 520310, 7215336, 5972647

Summary:
General Background

Carrageenans and carrageenoses are sulfated polysaccharides that are extracted from sea weeds belonging to the Rhodophyta (red algae), mainly from Chondrus crispus, and species from the Eucheuma and Gigartina genera. They are laid out in the cell wall at a high density and can constitute up to 50% of the algae dry mass.

The basic units of carrageenans are repeats of alternating β -1,3 linked D-galactose and α-1,4- linked D-galactose units, which are often substituted by sulfate. Carrageenans are classified according to the number and the position of sulfated ester [PMID 1367970].

In carrageenoses the α-1,4- linked galactose units are modified by having a 3,6 - anhydro bridge. These bridges, which form a double helix during aggregation, are responsible for the gelation that is typical to these compounds. Despite this distinction, carrageenoses are often referred to as carrageenans.

The three most industrially exploited carrageenans, namely, κ-carrageenose, ι-carrageenose and λ-carrageenan, are distinguished by the presence of one, two or three ester-sulfate groups per repeating disaccharide unit respectively.

κ-carrageenose is sulfated only at position 4 of the β -1,3 linked D-galactose units.

About This Pathway

Carrageenans constitute a crucial carbon source for a number of marine bacteria. These organisms, which belong mainly to the classes Gammaproteobacteria, Flavobacteria and Sphingobacteria, degrade the cell walls of marine red algae by secreting specific glycoside hydrolases known as carrageenases.

The marine bacterium Pseudoalteromonas carrageenovora produces an endo-cleaving enzyme that attacks the (1→4)-β-D-linkages between D-galactose 4-sulfate and 3,6-anhydro-D-galactose in κ-carrageenans, producing the disaccharide neocarrabiose sulfate and the tetrasaccharide neocarratetraose 4-O-disulfate as the main products with retention of the anomeric configuration [PMID 5972647, 33808]. One of the sulfate groups of the tetraose is removed by the bifunctional enzyme neocarrabiose sulfate/neotetraose disulfate 4-sulfatase, generating neocarratetraose 4-O-sulfate [PMID 520310], which is cleaved by neocarratetraose 4-O-monosulfate β-hydrolase to neocarrabiose sulfate and neocarrabiose [PMID 7215336]. Finally, the second sulfate group is then removed from neocarrabiose sulfate by neocarrabiose sulfate/neotetraose disulfate 4-sulfatase, leaving neocarrabiose as the sole product [Weigl66a].
